Reaction: 1,2-Diacyl-sn-glycerol(16:0/20:4(5Z,8Z,11Z,14Z)) (MNXM1091516) + Phosphatidylethanolamine(16:1(9Z)/16:0) (MNXM1093856) = Triacylglycerol (16:0/20:4(5Z,8Z,11Z,14Z)/16:0) (MNXM1094179) + a 1-acyl-sn-glycero-3-phosphoethanolamine (n-C16:1) (MNXM6601)
Not balanced or not checked.
Compounds:
- 1,2-Diacyl-sn-glycerol(16:0/20:4(5Z,8Z,11Z,14Z)) (MNXM1091516; biggM:12dgr160204n6)
- Phosphatidylethanolamine(16:1(9Z)/16:0) (MNXM1093856; biggM:pe1619Z160)
- Triacylglycerol (16:0/20:4(5Z,8Z,11Z,14Z)/16:0) (MNXM1094179; biggM:tag160204n6160)
- a 1-acyl-sn-glycero-3-phosphoethanolamine (n-C16:1) (MNXM6601; metacycM:CPD0-2151), C21H42NO7P, charge 0, SMILES CCCCCCCCC=CCCCCCC(=O)OC[C@@H](O)COP(=O)([O-])OCC[NH3+]

The same reaction in each source database:
- BiGG: 1-Acyl-sn-glycero-3-phosphoethanolamine (n-C16:1) + Triacylglycerol (16:0/20:4(5Z,8Z,11Z,14Z)/16:0) = 1,2-Diacyl-sn-glycerol(16:0/20:4(5Z,8Z,11Z,14Z)) + Phosphatidylethanolamine(16:1(9Z)/16:0)

Names: Phospholipid: diacylglycerol acyltransferase (16:0/20:4(5Z,8Z,11Z,14Z)/16:0)

Source identifiers: BiGG PLDAGAT_PALM_ARA_PALM_PE_11_c
MetaNetX MNXR161877
